Purine metabolism (De novo) in Acinetobacter baumannii AYE
Subsystem of Curated model of A. baumannii AYE (BioModels MODEL2406250007), a genome-scale metabolic model of Acinetobacter baumannii AYE. It holds 14 reactions and 15 genes.

- L-Glutamine + H2O + 5-Phospho-alpha-D-ribose 1-diphosphate => L-Glutamate + Diphosphate + 5-Phospho-beta-D-ribosylamine in the cytosol. Glutamine phosphoribosyldiphosphate amidotransferase (EC 2.4.2.14), encoded by ABAYE_RS06820.
- ATP + Glycine + 5-Phospho-beta-D-ribosylamine <=> ADP + N1-(5-Phospho-D-ribosyl)glycinamide + 2 H+ + Phosphate in the cytosol. Phosphoribosylamine---glycine ligase (EC 6.3.4.13), encoded by ABAYE_RS07250.
- 10-Formyltetrahydrofolate + N1-(5-Phospho-D-ribosyl)glycinamide => N2-Formyl-N1-(5-phospho-D-ribosyl)glycinamide + H+ + 5,6,7,8-Tetrahydrofolate in the cytosol. Phosphoribosylglycinamide formyltransferase (EC 2.1.2.2), encoded by ABAYE_RS04955 or ABAYE_RS11070.
- ATP + N2-Formyl-N1-(5-phospho-D-ribosyl)glycinamide + L-Glutamine + H2O => ADP + 2-(Formamido)-N1-(5-phospho-D-ribosyl)acetamidine + L-Glutamate + H+ + Phosphate in the cytosol. Phosphoribosylformylglycinamidine synthase (EC 6.3.5.3), encoded by ABAYE_RS05065.
- ATP + 2-(Formamido)-N1-(5-phospho-D-ribosyl)acetamidine => ADP + 5-amino-1-(5-phospho-D-ribosyl)imidazole + Phosphate in the cytosol. Phosphoribosylformylglycinamidine cyclo-ligase (EC 6.3.3.1), encoded by ABAYE_RS04960.
- 5-amino-1-(5-phospho-D-ribosyl)imidazole + ATP + CO2 + H2O => 5-amino-1-(5-phospho-D-ribosyl)imidazole-4-carboxylate + ADP + 2 H+ + Phosphate in the cytosol. Phosphoribosylaminoimidazole carboxylase  ATP dependent, encoded by ABAYE_RS19205 and ABAYE_RS19210.
- 5-amino-1-(5-phospho-D-ribosyl)imidazole-4-carboxylate + L-Aspartate + ATP <=> (S)-2-[5-Amino-1-(5-phospho-D-ribosyl)imidazole-4-carboxamido]succinate + ADP + H+ + Phosphate in the cytosol. Phosphoribosylaminoimidazolesuccinocarboxamide synthase (EC 6.3.2.6), encoded by ABAYE_RS00840.
- (S)-2-[5-Amino-1-(5-phospho-D-ribosyl)imidazole-4-carboxamido]succinate <=> 5-Amino-1-(5-Phospho-D-ribosyl)imidazole-4-carboxamide + Fumarate in the cytosol. Adenylosuccinate lyase (EC 4.3.2.2), encoded by ABAYE_RS05650.
- 10-Formyltetrahydrofolate + 5-Amino-1-(5-Phospho-D-ribosyl)imidazole-4-carboxamide <=> 5-Formamido-1-(5-phospho-D-ribosyl)imidazole-4-carboxamide + 5,6,7,8-Tetrahydrofolate in the cytosol. Phosphoribosylaminoimidazolecarboxamide formyltransferase (EC 2.1.2.3), encoded by ABAYE_RS07255.
- H2O + IMP <=> 5-Formamido-1-(5-phospho-D-ribosyl)imidazole-4-carboxamide in the cytosol. IMP cyclohydrolase (EC 2.1.2.3, 3.5.4.10), encoded by ABAYE_RS07255.
- N6-(1,2-Dicarboxyethyl)-AMP <=> AMP + Fumarate in the cytosol. Adenylsuccinate lyase (EC 4.3.2.2), encoded by ABAYE_RS05650.
- L-Aspartate + GTP + IMP => N6-(1,2-Dicarboxyethyl)-AMP + GDP + 2 H+ + Phosphate in the cytosol. Adenylosuccinate synthase (EC 6.3.4.4), encoded by ABAYE_RS12990.
- H2O + IMP + NAD+ => H+ + NADH + Xanthosine 5'-phosphate in the cytosol. IMP dehydrogenase (EC 1.1.1.205), encoded by ABAYE_RS01355.
- ATP + L-Glutamine + H2O + Xanthosine 5'-phosphate => AMP + L-Glutamate + GMP + 2 H+ + Diphosphate in the cytosol. GMP synthase (EC 6.3.5.2), encoded by ABAYE_RS07665 or ABAYE_RS18570.